Automatic matches of the figure's words to Homo sapiens gene names (unchecked): ALAD, ME2, MAL

Caption: (A) Top: Pathways for synthesis of glutamate (glu) from alpha-ketoglutarate (akg) used in iCce806. Bottom: Pathway predicted by the iSyp611 model when glutamate dehydrogenase (GLUD) and glutamate synthase (GLUS) are deleted. Valine aminotransferase (VPAMT) enables the synthesis of glutamate from pyruvate (pyr). (B) Top: Pathway for conversion of phosphoenolpyruvate (pep) to pyruvate when pyruvate kinase (PYK) is deleted from iCce806. Bottom: Pathway predicted by the iSyp611 model when malate dehydrogenase (MDH) is also deleted. Aspartase (ASPT) allows malate (mal) to be synthesized entirely from fumarate (fum), rather than from fumarate and oxaloacetate (oaa). (A and B) Red arrows indicate flux in the iCce806 model. Blue arrows represent flux in the iSyp611 model under the indicated knockout condition. Black arrows indicate inactive reactions and reaction deletions are indicated by black ‘X’s. Gray arrows (top panels) indicate reactions not present in the iCce806 model. Arrow thickness corresponds to relative flux levels. Reaction and metabolite abbreviations are identical in the iSyp611 and iCce806 models and are given in .
Paper: Identification of Functional Differences in Metabolic Networks Using Comparative Genomics and Constraint-Based Models. Joshua J. Hamilton, et al. PLoS One. 2012;7(4):e34670. PMC3359066, F5
Pathway figure: Identification of Functional Differences in Metabolic Networks Using Comparative Genomics and Constraint-Based Models
